Ubiquinone biosynthesis in Francisella philomiragia subsp. philomiragia (strain ATCC 25017 / CCUG 19701 / FSC 153 / O#319-036)

Class: Cofactor biosynthesis

Member: 3-demethoxyubiquinol 3-hydroxylase, gene coq7 (Fphi_1623), UniProt B0TZT4, EC 1.14.99.60
  a 5-methoxy-2-methyl-3-(all-trans-polyprenyl)benzene-1,4-diol + AH2 + O2 = a 3-demethylubiquinol + A + H2O [RHEA:50908]
  Cofactors: Fe cation
  Location: Cell membrane; Peripheral membrane protein
  Function: Catalyzes the hydroxylation of 2-nonaprenyl-3-methyl-6-methoxy-1,4-benzoquinol during ubiquinone biosynthesis.
  Evidence for the pathway: by sequence model
Member: 4-hydroxybenzoate octaprenyltransferase, gene ubiA (Fphi_0453), UniProt B0U042, EC 2.5.1.39
  all-trans-octaprenyl diphosphate + 4-hydroxybenzoate = 4-hydroxy-3-(all-trans-octaprenyl)benzoate + diphosphate [RHEA:27782]
  Cofactors: Mg(2+)
  Location: Cell inner membrane; Multi-pass membrane protein
  Evidence for the pathway: by sequence model
Member: Ubiquinone/menaquinone biosynthesis C-methyltransferase UbiE, gene ubiE (Fphi_0382), UniProt B0TZP1, EC 2.1.1.163, 2.1.1.201
  a 2-demethylmenaquinol + S-adenosyl-L-methionine = a menaquinol + S-adenosyl-L-homocysteine + H(+) [RHEA:42640]
  a 2-methoxy-6-(all-trans-polyprenyl)benzene-1,4-diol + S-adenosyl-L-methionine = a 5-methoxy-2-methyl-3-(all-trans-polyprenyl)benzene-1,4-diol + S-adenosyl-L-homocysteine + H(+) [RHEA:28286]
  Function: Methyltransferase required for the conversion of demethylmenaquinol (DMKH2) to menaquinol (MKH2) and the conversion of 2-polyprenyl-6-methoxy-1,4-benzoquinol (DDMQH2) to 2-polyprenyl-3-methyl-6-methoxy-1,4-benzoquinol (DMQH2).
  Evidence for the pathway: by sequence model
